Automatic matches of the figure's words to Homo sapiens gene names (unchecked): CDH1, CTNNB1

Caption: The molecular mechanism describing the attenuation effect of ARG in hepatocellular carcinoma metastasis.
Paper: Arctigenin Attenuates Tumor Metastasis Through Inhibiting Epithelial–Mesenchymal Transition in Hepatocellular Carcinoma via Suppressing GSK3β-Dependent Wnt/β-Catenin Signaling Pathway In Vivo and In Vitro. Zheng Lu, et al. Front Pharmacol. 2019;10:937. PMC6726742, F7
Pathway figure: The molecular mechanism describing the attenuation effect of ARG in hepatocellular carcinoma metastasis
